Reaction: 3-hydroxypentanoyl-CoA = (2E)-pentenoyl-CoA + H2O
Mass and charge balanced.
Compounds:
- 3-hydroxypentanoyl-CoA (MNXM1101909; chebi:231432), C26H40N7O18P3S, charge -4, SMILES CCC(O)CC(=O)SCCNC(=O)CCNC(=O)[C@H](O)C(C)(C)COP(=O)([O-])OP(=O)([O-])OC[C@H]1O[C@@H](N2C=NC3=C2N=CN=C3N)[C@H](O)[C@@H]1OP(=O)([O-])[O-]
- (2E)-pentenoyl-CoA (MNXM1104255; chebi:86160), C26H38N7O17P3S, charge -4, SMILES CC/C=C/C(=O)SCCNC(=O)CCNC(=O)[C@H](O)C(C)(C)COP(=O)([O-])OP(=O)([O-])OC[C@H]1O[C@@H](N2C=NC3=C2N=CN=C3N)[C@H](O)[C@@H]1OP(=O)([O-])[O-]
- H2O (WATER; mnx:WATER), H2O, charge 0, SMILES [H]O[H]

The same reaction in each source database:
- BiGG: 3-Hydroxypentanoyl Coenzyme A = H2O H2O + (2E)-Pentenoyl Coenzyme A

Names: Enoyl Coenzyme A Hydratase

Source identifiers: BiGG HMR_3203
MetaNetX MNXR190416
